Participants:
- (S)-2-methylbutan-1-ol: CHEBI:50625; formula C5H12O, charge 0
- NAD(+) [NAD(1−)]: CHEBI:57540; formula C21H26N7O14P2, charge -1; SMILES NC(=O)c1ccc[n+]([C@@H]2O[C@H](COP(=O)([O-])OP(=O)([O-])OC[C@H]3O[C@@H](n4cnc5c(N)ncnc54)[C@H](O)[C@@H]3O)[C@@H](O)[C@H]2O)c1
- (2S)-2-methylbutanal [(S)-2-methylbutanal]: CHEBI:88414; formula C5H10O, charge 0
- NADH [NADH(2−)]: CHEBI:57945; formula C21H27N7O14P2, charge -2; SMILES NC(=O)C1=CN([C@@H]2O[C@H](COP(=O)([O-])OP(=O)([O-])OC[C@H]3O[C@@H](n4cnc5c(N)ncnc54)[C@H](O)[C@@H]3O)[C@@H](O)[C@H]2O)C=CC1
- H(+) [hydron]: CHEBI:15378; formula H, charge 1; SMILES [H+]
Status: approved, chemically balanced.

Literature: PMID:1618764

These participants make up RHEA:88187: (S)-2-methylbutan-1-ol + NAD(+) = (2S)-2-methylbutanal + NADH + H(+)
Specific form of: a primary alcohol + NAD(+) = an aldehyde + NADH + H(+) (RHEA:10736)
